One subsystem of Sco-GEM, a genome-scale metabolic model of Streptomyces coelicolor A3(2): 1 reaction and 1 gene.
The model file names no subsystems; reactions are grouped by the subsystem or pathway that their identifiers have in BiGG, VMH, KEGG or MetaCyc, so a group may be only a fragment of its pathway.

1. UDP-N-acetylglucosaminemdashundecaprenyl-phosphate N-acetylglucosaminephosphotransferase;undecaprenyl-phosphate N-acetylglucosaminyl 1-phosphate transferase, EC 2.7.8.33
   UDP-N-acetyl-D-glucosamine + Undecaprenyl phosphate -> UMP + N-acetyl-alpha-D-glucosaminyldiphospho-ditrans,octacis-undecaprenol  (cytoplasm)
   Genes: G_SCO5365
   Rhea 28090; KEGG R08856; MetaNetX MNXR112349

Subsystem: enterobacterial common antigen biosynthesis